Relations of Homo sapiens MIR136 in Comparative Toxicogenomics Database, through Pathway Commons

MIR136 is affected by 2,3,7,8-tetrachlorodibenzodioxine [PMID 30096437]; Resveratrol [PMID 23557933]; arecoline [PMID 21750350]; benzo[a]pyrene [PMID 27901495].